LMTK2 (lemur tyrosine kinase 2)
Signalling relations curated in SPIKE. Organism: Homo sapiens.

- Interacts with: PPP1CA [PMID 12393858]; PPP1R2 [PMID 12393858]